Caption: Figure
Paper: Activation of AhR-NQO1 Signaling Pathway Protects Against Alcohol-Induced Liver Injury by Improving Redox Balance. Haibo Dong, et al. Cell Mol Gastroenterol Hepatol. 2021;12(3):793-811. PMC8340139, GA1
Pathway figure: Activation of AhR-NQO1 Signaling Pathway Protects Against Alcohol-Induced Liver Injury by Improving Redox Balance
